Adenosylcobalamin biosynthesis in Methanothrix thermoacetophila (strain DSM 6194 / JCM 14653 / NBRC 101360 / PT) (Methanosaeta thermophila)

Class: Cofactor biosynthesis

Member: Probable cobalamin biosynthesis protein CobD, gene cobD (Mthe_0295), UniProt A0B5W6
  Location: Cell membrane; Multi-pass membrane protein
  Function: Converts cobyric acid to cobinamide by the addition of aminopropanol on the F carboxylic group.
  Evidence for the pathway: by sequence model
